Automatic matches of the figure's words to Homo sapiens gene names (unchecked): PSEN2, GRIN2B, UBE2K

Caption: The regulatory roles of circRNAs in Alzheimer’s disease. This shematic highlights some key circRNAs and how they function in the context of AD. For instance, ciRS-7 plays a role in regulating Aβ production and microglial activation through the miR-7/UBE2A pathway. Then there’s circ-AXL, which modulates neuroinflammation and apoptosis via miR-328/BACE1. Additionally, circHOMER1 and circCORO1C are known to influence γ-secretase activity and app expression. Other circRNAs, like circRIMS2, are also implicated in synaptic dysfunction, signaling pathways, and neuronal death. Together, these circRNAs form a crucial network that contributes to the pathogenesis of Alzheimer’s disease
Paper: Emerging roles of circular RNAs and enhancer RNAs: new insights into the development and management of neurodegenerative disorders. Asal Ziaei, et al. Biomark Res. 2026;14(NA). PMC12895692, F1
Pathway figure: Regulatory roles of circRNAs in Alzheimer’s disease
